Pathway figure: Stress-dependent integrative NFKB signaling network in acute kidney injury
Paper: Stress-Dependent NF-κB Signaling in Acute Kidney Injury: Linking Inflammation, Autophagy, and Apoptosis. Dev Kumar, et al. Int J Mol Sci. 2026 Jun;27(11). PMC13256815, F3
Text mining of the figure suggests these Homo sapiens genes: TLR4, RELB, MTOR, BID, BAX, NLRP3, ICAM1, VCAM1, CCL21, ULK1

Caption: Stress-dependent integrative NF-κB signaling network in acute kidney injury. Upon stimulation of AKI-associated mediators, such as ischemia-reperfusion injury, sepsis, nephrotoxins, and rhabdomyolysis, cellular receptors are activated, leading to activation of canonical and non-canonical NF-κB signaling pathways. NF-κB activation modulates various chemokines, inflammasome, oxidative stress, autophagy, and apoptotic signaling via extensive bilateral crosstalk. Early transient activation of NF-κB results in adaptive inflammatory responses, such as autophagy and tissue repair, whereas sustained activation of NF-κB leads to persistent inflammation, oxidative stress, apoptosis, and fibrosis, leading to progression from AKI to chronic kidney disease (CKD)
